Lrit1, Lrit2, Frmpd2, mGluR6 mouse PMID:29590622
Organism: Mus musculus
Type: Gene Ontology causal activity model

Activities:
1. activity of Lrit1 [mutant phenotype: PMID 29590622]
   is causally upstream of or within step 2 (synapse assembly) [mutant phenotype: PMID 29590622]

2. synapse assembly
   occurs in: retinal cone cell [PMID 29590622]

3. activity of Lrit1 [mutant phenotype: PMID 29590622]
   is causally upstream of or within visual perception [mutant phenotype: PMID 29590622]

4. activity of Lrit1 [mutant phenotype: PMID 29590622]
   is causally upstream of or within chemical synaptic transmission [mutant phenotype: PMID 29590622]

5. activity of Lrit1 [mutant phenotype: PMID 29590622]
   is causally upstream of or within retina development in camera-type eye [mutant phenotype: PMID 29590622]

6. protein binding, enabled by Lrit1 [physical interaction: PMID 29590622]

7. protein binding, enabled by Frmpd2 [physical interaction: PMID 29590622]

8. protein binding, enabled by Grm6 [physical interaction: PMID 29590622]

9. protein binding, enabled by Lrit2 [physical interaction: PMID 29590622]

Gene products: Frmpd2, Grm6, Lrit1, Lrit2